MNXR174637: Mg2+-ATPase

Reaction: H(+) (MNXM1) [side 1] + ADP (MNXM40333) [side 1] + 22:2-18:3-PC (MNXM70466) [side 2] + phosphate (MNXM9) [side 1] = ATP (MNXM3) [side 1] + 22:2-18:3-PC (MNXM70466) [side 1] + H2O (WATER) [side 1]
Mass and charge balanced. Transport between compartments.
Compounds:
- H(+) (MNXM1; mnx:PROTON), H, charge 1, SMILES [H+]
- ADP (MNXM40333; chebi:456216), C10H12N5O10P2, charge -3, SMILES NC1=NC=NC2=C1N=CN2[C@@H]1O[C@H](COP(=O)([O-])OP(=O)([O-])[O-])[C@@H](O)[C@H]1O
- 22:2-18:3-PC (MNXM70466; chebi:191355), C48H86NO8P, charge 0, SMILES CC/C=C\C/C=C\C/C=C\CCCCCCCC(=O)O[C@H](COC(=O)CCCCCCCCCCC/C=C\C/C=C\CCCCC)COP(=O)([O-])OCC[N+](C)(C)C
- phosphate (MNXM9; chebi:43474), HO4P, charge -2, SMILES [H]OP(=O)([O-])[O-]
- ATP (MNXM3; chebi:30616), C10H12N5O13P3, charge -4, SMILES NC1=NC=NC2=C1N=CN2[C@@H]1O[C@H](COP(=O)([O-])OP(=O)([O-])OP(=O)([O-])[O-])[C@@H](O)[C@H]1O
- H2O (WATER; mnx:WATER), H2O, charge 0, SMILES [H]O[H]
EC numbers: 3.6.3.1 (Transferred entry: 7.6.2.1)

The same reaction in each source database:
- ModelSEED rxn18310 (Mg2+-ATPase; 3.6.3.1-RXN.ce.metaexp.CPD-8382_CPD-8382; ATP phosphohydrolase (phospholipid-flipping); aminophospholipid-transporting ATPase; flippase; phospholipid-translocating ATPase): H2O [inside] + ATP [inside] + 1-(13Z,16Z-docosadienoyl)-2-(9Z,12Z,15Z-octadecatrienoyl)-sn-glycero-3-phosphocholine [inside] = ADP [inside] + Phosphate [inside] + H+ [inside] + 1-(13Z,16Z-docosadienoyl)-2-(9Z,12Z,15Z-octadecatrienoyl)-sn-glycero-3-phosphocholine [outside]
